Relations of Homo sapiens TM4SF20 in Comparative Toxicogenomics Database, through Pathway Commons
This database curates links between chemicals and genes. Its gene-to-gene pairs are inferred by rule, often only because both genes are linked to the same chemical, so the cited papers may not show a direct effect.

TM4SF20 is affected by CGP 52608 [PMID 28238834]; N(alpha)-methyl-L-tryptophan [PMID 31054353]; S-(1,2-dichlorovinyl)-L-cysteine [PMID 35811015]; benzo[a]pyrene [PMID 22178795]; benzo[a]pyrene diol epoxide I [PMID 20382639]; butanal [PMID 26079696]; cisplatin [PMID 27392435]; crocidolite asbestos [PMID 18687144]; lipopolysaccharide [PMID 35811015]; methotrexate [PMID 24449571]; propanal [PMID 26079696]; silicon dioxide [PMID 25895662].
TM4SF20 is in a complex with RORA.